Threonine
Pimephales promelas, Comparative Toxicogenomics Database, MeSH D013912

Effects on cell and tissue processes:
- [N-(1,3-dimethylbutyl)-N'-phenyl-p-phenylenediamine quinone affects amino acid metabolic process] which affects the abundance of Threonine, in Gills (PMID 37451416)
- [N-(1,3-dimethylbutyl)-N'-phenyl-p-phenylenediamine quinone affects amino acid metabolic process] which results in increased abundance of Threonine, in Liver (PMID 37451416)
